UMP biosynthesis via salvage pathway in Neisseria gonorrhoeae (strain NCCP11945)

Class: Pyrimidine metabolism

Sub-pathway: UMP from uracil
Step 1 of 1: Uracil phosphoribosyltransferase, gene upp (NGK_0510), UniProt B4RK50, EC 2.4.2.9
  UMP + diphosphate = 5-phospho-alpha-D-ribose 1-diphosphate + uracil [RHEA:13017]
  Cofactors: Mg(2+)
  Regulation: Allosterically activated by GTP.
  Evidence for the pathway: by sequence model
